SRF and miRs in smooth muscle differentiation and proliferation
Organism: Homo sapiens. WikiPathways WP1991.
Classified as: microRNA pathway; smooth muscle cell neural crest derived; smooth muscle myoblast

Smooth muscle cells exhibit a unique plasticity, in that they are able to oscillate between proliferative and more quiescent, differentiated states. These two states are determined, in part, by a network of transcription factors, including Klf-4, Elk-1 and serum response factor (SRF), that regulate expression of genes controlling smooth muscle cell status. Two smooth muscle-enriched, co-transcribed microRNAs (miRNAs), miR-143 and miR-145, cooperatively target this transcription factor network to promote smooth muscle cell differentiation. miR-145 also acts in a positive feed-foward regulatory loop to enhance expression of the smooth muscle regulator, Myocardin (Myocd), which cooperates with SRF to activate transcription of miR-143/145. Conversely, the cardiac and skeletal muscle-enriched miRNA, miR-133, which is also under transcriptional control of both SRF and Mef2C, acts in a negative feed-back loop to decrease SRF translation. Other miRNAs, including miR-214 and miR-199a, also target SRF, limiting its activity in specific cell types.

Interactions (the order is not curated; it follows the arrows of the diagram):
1. NKX2-5 leads to MIR145 (PMID 19578358)
2. NKX2-5 leads to MIR143 (PMID 19578358)
3. MIR145 stimulates MYOCD (PMID 19578358)
4. MIR145 inhibits KLF4 (PMID 19578358)
5. MIR145 inhibits CAMK2D (PMID 19578358)
6. MIR145 inhibits ELK1 (PMID 21473868)
7. MYOCD leads to MYOCD [nucleus]
8. KLF4 inhibits MYOCD (PMID 19578358)
9. KLF4 leads to KLF4 [nucleus]
10. KLF4 [nucleus] binds SRF [nucleus]
11. CAMK2D leads to [Smooth Muscle Proliferation] [nucleus] (dashed line; PMID 19578358)
12. CAMK2D inhibits [Smooth Muscle Differentiation] [nucleus] (dashed line; PMID 19578358)
13. ELK1 leads to ELK1 [nucleus]
14. ELK1 [nucleus] binds SRF [nucleus]
15. MIR143 inhibits ELK1 (PMID 19578358)
16. (KLF4, SRF) leads to [Smooth Muscle Proliferation] [nucleus] (PMID 19578358)
17. (KLF4, SRF) inhibits [Smooth Muscle Differentiation] [nucleus] (PMID 19578358)
18. (ELK1, SRF) leads to [Smooth Muscle Proliferation] [nucleus] (PMID 19578358)
19. (ELK1, SRF) inhibits [Smooth Muscle Differentiation] [nucleus] (PMID 19578358)
20. (SRF, MYOCD) leads to MIR143 (PMID 19578358)
21. (SRF, MYOCD) leads to [Smooth Muscle Differentiation] [nucleus] (PMID 19578358)
22. (MIR199A1, MIR214) leads to ELK1 (PMID 21473868)
23. MIR199A1 inhibits SRF (PMID 21473868)
24. SRF leads to SRF [nucleus]
25. SRF leads to (MIR133A2, MIR133A1) (PMID 19015276)
26. SRF [nucleus] leads to MIR145 (PMID 19578358)
27. SRF [nucleus] binds MYOCD [nucleus]
28. (MIR133A2, MIR133A1) inhibits SRF (PMID 19015276)
29. (MIR133A2, MIR133A1) inhibits CCND2 (PMID 19015276)
30. CCND2 leads to [Smooth Muscle Proliferation] [nucleus] (dashed line; PMID 19015276)
31. MIR214 inhibits SRF (PMID 21473868)
32. (MEF2D, MEF2A, MEF2B, MEF2C) leads to (MIR133A2, MIR133A1) (PMID 19015276)

Genes and proteins (17): MIR143, CAMK2D, MYOCD, KLF4, SRF, MIR199A1, MEF2D, MIR214, NKX2-5, MIR133A2, CCND2, MIR145, ELK1, MIR133A1, MEF2A, MEF2B, MEF2C

Linked pathways: Smooth Muscle Proliferation; Smooth Muscle Differentiation
Diagram labels: Mechanism Unknown; Nucleus; Cytoplasm
References:
- Park C et al. (2011) SRF-Dependent microRNAs Regulate Gastrointestinal Smooth Muscle Cell Phenotypes. Gastroenterology. PMID 21473868
- Liu N et al. (2008) microRNA-133a regulates cardiomyocyte proliferation and suppresses smooth muscle gene expression in the heart. Genes Dev. PMID 19015276
- Cordes KR et al. (2009) miR-145 and miR-143 regulate smooth muscle cell fate and plasticity. Nature. PMID 19578358